Coenzyme F420-0
KEGG compound C19153
Also called: Factor 420-0; Oxidized coenzyme F420-0

Properties:
  Formula: C19H22N3O12P
  Exact mass: 515.0941
  Mol weight: 515.36

Reactions:
  7,8-Didemethyl-8-hydroxy-5-deazariboflavin + (2S)-Lactyl-2-diphospho-5'-guanosine <=> Coenzyme F420-0 + GMP (R09398, EC 2.7.8.28)
  Coenzyme F420-0 + GTP + L-Glutamate <=> Coenzyme F420-1 + GDP + Orthophosphate (R09399, EC 6.3.2.31)
  Coenzyme F420-0 + FMN <=> Dehydro coenzyme F420-0 + Reduced FMN (R12720, EC 1.3.8.17)

Pathways:
  Methane metabolism (map00680)
  Metabolic pathways (map01100)
  Microbial metabolism in diverse environments (map01120)
  Biosynthesis of cofactors (map01240)

Modules:
  F420 biosynthesis, archaea (M00378)

Cross-references:
  PubChem: 124489825
  PDB-CCD: 6J2[PDBj]
